NAD(+) biosynthesis in Burkholderia mallei (strain NCTC 10247)

Class: Cofactor biosynthesis

Sub-pathway: NAD(+) from deamido-NAD(+) (ammonia route)
Step 1 of 1: NH(3)-dependent NAD(+) synthetase, gene nadE (BMA10247_A1653), UniProt A3MF00, EC 6.3.1.5
  deamido-NAD(+) + NH4(+) + ATP = AMP + diphosphate + NAD(+) + H(+) [RHEA:21188]
  Function: Catalyzes the ATP-dependent amidation of deamido-NAD to form NAD. Uses ammonia as a nitrogen source.
  Evidence for the pathway: by sequence model

Sub-pathway: iminoaspartate from L-aspartate (dehydrogenase route)
Step 1 of 1: L-aspartate dehydrogenase, gene nadX (BMA10247_A0979), UniProt A3MD35, EC 1.4.1.21
  L-aspartate + NADP(+) + H2O = oxaloacetate + NH4(+) + NADPH + H(+) [RHEA:11784]
  L-aspartate + NAD(+) + H2O = oxaloacetate + NH4(+) + NADH + H(+) [RHEA:11788]
  Evidence for the pathway: by sequence model

Sub-pathway: quinolinate from L-kynurenine
Step 2 of 3: Kynureninase, gene kynU (BMA10247_0099), UniProt A3MHE2, EC 3.7.1.3
  L-kynurenine + H2O = anthranilate + L-alanine + H(+) [RHEA:16813]
  3-hydroxy-L-kynurenine + H2O = 3-hydroxyanthranilate + L-alanine + H(+) [RHEA:25143]
  Cofactors: pyridoxal 5'-phosphate
  Evidence for the pathway: by sequence model

Sub-pathway: quinolinate from iminoaspartate
Step 1 of 1: Quinolinate synthase, gene nadA (BMA10247_2105), UniProt A3MN00, EC 2.5.1.72
  iminosuccinate + dihydroxyacetone phosphate => quinolinate + phosphate + 2 H2O + H(+) [RHEA:25888]
  Cofactors: [4Fe-4S] cluster
  Location: Cytoplasm
  Evidence for the pathway: by sequence model
